A KEGG ortholog group

Reactions catalysed
  Benzoyl-CoA + NADPH + H+ + Oxygen <=> 2,3-Epoxy-2,3-dihydrobenzoyl-CoA + NADP+ + H2O (R09555)

Pathways
  Benzoate degradation (map00362)
  Microbial metabolism in diverse environments (map01120)

Functional classification
  Enzymes > 1. Oxidoreductases > 1.14  Acting on paired donors, with incorporation or reduction of molecular oxygen > 1.14.13  With NADH or NADPH as one donor, and incorporation of one atom of oxygen into the other donor > 1.14.13.208  benzoyl-CoA 2,3-epoxidase

Name of this ortholog: benzoyl-CoA 2,3-epoxidase subunit B
KEGG ortholog K15512
Symbol: boxB
EC: 1.14.13.208

References
  Gescher J et al. Genes coding for a new pathway of aerobic benzoate metabolism in Azoarcus evansii. J Bacteriol 184:6301-15 (2002) doi:10.1128/JB.184.22.6301-6315.2002
